Reaction: NADP(+) + Alpha-Cryptoxanthin + H2O = Alpha-Carotene + O2 + NADPH
Not balanced or not checked.
Compounds:
- NADP(+) (MNXM5; chebi:58349), C21H25N7O17P3, charge -3, SMILES NC(=O)C1=CC=C[N+]([C@@H]2O[C@H](COP(=O)([O-])OP(=O)([O-])OC[C@H]3O[C@@H](N4C=NC5=C4N=CN=C5N)[C@H](OP(=O)([O-])[O-])[C@@H]3O)[C@@H](O)[C@H]2O)=C1
- Alpha-Cryptoxanthin (MNXM735278; biggM:crpxan)
- H2O (WATER; mnx:WATER), H2O, charge 0, SMILES [H]O[H]
- Alpha-Carotene (MNXM731661; biggM:acaro)
- O2 (MNXM735438; chebi:15379), O2, charge 0, SMILES O=O
- NADPH (MNXM738702; chebi:57783), C21H26N7O17P3, charge -4, SMILES NC(=O)C1=CN([C@@H]2O[C@H](COP(=O)([O-])OP(=O)([O-])OC[C@H]3O[C@@H](N4C=NC5=C4N=CN=C5N)[C@H](OP(=O)([O-])[O-])[C@@H]3O)[C@@H](O)[C@H]2O)C=CC1

The same reaction in each source database:
- BiGG: H2O H2O + Alpha-Cryptoxanthin + Nicotinamide adenine dinucleotide phosphate = H+ + O2 O2 + Alpha-Carotene + Nicotinamide adenine dinucleotide phosphate - reduced

Names: Alpha-carotene hydroxylase (alpha-cryptoxanthin forming)
EC numbers: 1.14.99
Source identifiers: BiGG CHYA2
MetaNetX MNXR96720
